MNXR200532: reaction in the MetaNetX namespace

Reaction: (2E)-geranyl diphosphate + a 5-carboxymethylaminomethyl-2-thiouridine34 in tRNA = diphosphate + a 5-carboxymethylaminomethyl-2-(S-geranyl)thiouridine34 in tRNA
Mass and charge balanced.
Compounds:
- (2E)-geranyl diphosphate (MNXM100; chebi:58057), C10H17O7P2, charge -3, SMILES CC(C)=CCC/C(C)=C/COP(=O)([O-])OP(=O)([O-])[O-]
- a 5-carboxymethylaminomethyl-2-thiouridine34 in tRNA (MNXM722272; metacycM:tRNA-containing-5-CarbMeAminome-2-ThioU), C12H15N3O13P2S*2, charge -2, SMILES [*]OP(=O)([O-])OC[C@H]1O[C@@H](N2C=C(C[NH2+]CC(=O)[O-])C(=O)NC2=S)[C@H](O)[C@@H]1OP(=O)([O-])O[*]
- diphosphate (MNXM11; chebi:33019), HO7P2, charge -3, SMILES [H]OP(=O)([O-])OP(=O)([O-])[O-]
- a 5-carboxymethylaminomethyl-2-(S-geranyl)thiouridine34 in tRNA (MNXM1563179; metacycM:cmnm5GeS2U-in-tRNA34), C22H31N3O13P2S*2, charge -2, SMILES [*]OP(=O)([O-])OC[C@H]1O[C@@H](N2C=C(C[NH2+]CC(=O)[O-])C(=O)N=C2SC/C=C(\C)CCC=C(C)C)[C@H](O)[C@@H]1OP(=O)([O-])O[*]

The same reaction in each source database:
- MetaCyc RXN-24090: geranyl diphosphate + a 5-carboxymethylaminomethyl-2-thiouridine34 in tRNA => a 5-carboxymethylaminomethyl-2-(S-geranyl)thiouridine34 in tRNA + diphosphate
